Possible Homo sapiens genes, matched automatically to the figure's text: MTOR, ATG13, ULK1, ATG7, ATG12, ATG5, WIPI1, GABARAP, ATG3, SNAR-E
Possible Mus musculus genes, matched automatically to the figure's text: Ie, Mtor, Atg13, Ulk1, Atg7, Atg12, Atg5, Wipi1, Gabarap, Lch, Atg3, Rab7

Caption: Autophagic pathway. The autophagic pathway can be divided in five main steps: Initiation, Elongation, Maturation, Fusion, and Degradation. (A) During initiation, stress factors (i.e., low energy, amino acid deprivation, reactive oxygen species (ROS), protein aggregates) activate ULK1 directly or indirectly by inhibiting mTOR. (B) The initiator kinase ULK1 recruits and activates the ATG9–ATG2 complex and the Beclin1 complex that initiate phagophore formation at the PAS. The Beclin1 complex further facilitates membrane elongation by recruiting the first ubiquitin-like conjugation system composed of ATG5, -12, and -16L. (C) During maturation, the second ubiquitin-like conjugation system that includes LC3s (most notably LC3B) and other ATG8 homologs is formed. The ATG8 homologs are cleaved (LC3-I, GABARAP-I) by the ATG4 protease followed by the conjugation with phosphatidylethanolamine (PE) (LC3-II, GABARAP-II) and incorporation into the isolation membrane (IM) via ATG5/12 /16L and ATG3/7 complexes, which leads to the elongation and closure of the autophagosome, thereby incorporating cytoplasmic content. (D,E) When in close proximity, autophagosomes and lysosomes fuse, and the cargo is degraded into cellular building blocks (i.e., amino acids) by lysosomal proteases (cathepsins) via hydrolysis. ULK1 inhibitor: Autophagy-activating kinase 1 inhibitor. 3-MA: 3-Methyladenine. VPS34 inhibitor: PI3K inhibitors. HCQ (Hydroxychloroquine), CQ (Chloroquine), Lys05: Lysosomal lumen alkalizers. Bafilomycin A1 (Baf. A1): Vacuolar type H-ATPase inhibitor. Please see text for further information. Created with Biorender.com, accessed on 3 May 2021.
Paper: The Multifaceted Functions of Autophagy in Breast Cancer Development and Treatment. Nicolas J. Niklaus, et al. Cells. 2021 Jun;10(6):1447. PMC8229352, F1
Pathway figure: Multifaceted Functions of Autophagy in Breast Cancer Development and Treatment
